Analysis of RIOK2 Functions in Mediating the Toxic Effects of Deoxynivalenol in Porcine Intestinal Epithelial Cells
Analysis of RIOK2 Functions in Mediating the Toxic Effects of Deoxynivalenol in Porcine Intestinal Epithelial Cells. Zhongcheng Gao, et al. Int J Mol Sci. 2022 Nov;23(21):12712. PMC9653672, F6

Schematic diagram of the RIOK2 gene regulating the cytotoxic effects induced by DON in IPEC-J2. DON enters the small intestines of pigs by ingesting cereals infected with Fusarium. RIOK2 is highly expressed during DON exposure and improves cytotoxicity resistance by affecting cell proliferation, apoptosis, antioxidant capacity, and activation of the MAPK signaling pathway in IPEC-J2. Moreover, the transcription factor Sp1 regulates the expression of RIOK2 by binding to the promoter region. This mechanism determines the action of RIOK2 in the responses of IPEC-J2 to DON exposure. Created with BioRender.com.

Possible Homo sapiens genes, matched automatically to the figure's text: CAT, SP1, BAX, RIOK2
Possible Mus musculus genes, matched automatically to the figure's text: Cat, Spl, Sp1, Bax, Riok2
